Change in Oxidative Stress and Mitochondrial Dynamics in Response to Elevated Cold-Inducible RNA-Binding Protein in Cardiac Surgery-Associated Acute Kidney Injury
Change in Oxidative Stress and Mitochondrial Dynamics in Response to Elevated Cold-Inducible RNA-Binding Protein in Cardiac Surgery-Associated Acute Kidney Injury. Xinglong Zheng, et al. Oxid Med Cell Longev. 2022;2022:3576892. PMC9288297, F6

Putative mechanism of CIRP in cardiac surgery-associated acute kidney injury. During cardiac surgery, CIRP is secreted into the circulation in response to hypothermia and hemodynamics change. Extracellular CIRP promotes the expression of NADPH oxidase in renal tubular epithelial cells via the TLR-4/MyD88 pathway and aggravates intracellular oxidative stress. ROS accumulation induces mitochondrial dynamics disorder, which ultimately increases apoptosis and promotes AKI. CIR: cold-inducible RNA-binding protein; NADPH: nicotinamide adenine dinucleotide phosphate; ROS: reactive oxygen species.
